MNXR117539: reaction in the MetaNetX namespace

Reaction: UDP (MNXM1102128) + an XLLG xylogulcan (MNXM741472) = UDP-alpha-D-galactose (MNXM1104754) + an XLXG xylogulcan (MNXM728076)
Not balanced or not checked.

The same reaction in each source database:
- MetaCyc RXN-12417: UDP-alpha-D-galactose + an XLXG xylogulcan => an XLLG xylogulcan + UDP + H+
